pyoverdine I biosynthesis

Source: MetaCyc pathway diagram

Processes:
1. glu + L-aspartate-semialdehyde <=> L-2,4-diaminobutanoate + 2-oxoglutarate
   catalysed by: Dat; PvdH; L-2,4-diaminobutyrate aminotransferase/decarboxylase; RhbA; EctB (needs or is activated by PLP, K+)
2. arg + tyr + 2 ser + ATP + glu + L-2,4-diaminobutanoate + 2 thr + lys + 2 N5-formyl-N5-hydroxy-L-ornithine => H2O + AMP + diphosphate + H+ + ferribactin
   catalysed by: ferribactin synthase (PvdI, PvdD, PvdL, PvdJ)
3. O2 + ferribactin + NADP+ => H+ + pyoverdine I + H2O + NADPH
4. O2 + L-ornithine + NADPH => H2O + NADP+ + N5-hydroxy-L-ornithine
   catalysed by: L-ornithine 5-monooxygenase; PvdA
5. a 10-formyltetrahydrofolate + N5-hydroxy-L-ornithine => N5-formyl-N5-hydroxy-L-ornithine + a tetrahydrofolate
   catalysed by: PvdF

Identifier: PWY-6409
